Organism: Homo sapiens

Steps in order:

1. Keratinocyte stem cell differentiates into transit amplifying cell in the basal layer of interfollicular epidermis
Inputs: keratinocyte stem cell of skin epidermis basal layer
Outputs: keratinocyte of basal layer of epidermis
Activated by: EGF [extracellular region]
The keratinocyte stem cells differentiate into keratinocytes of basal layer epidermis, also known as transit amplifying cells (TA cells), in a process stimulated by the epidermal growth factor (EGF) (Jansen and Watt 2006). The keratinocyte stem cell must express the epidermal growth factor receptor (EGFR) on its surface in order to be responsive to the EGF ligand (Jansen and Watt 2006). Still, responsiveness of keratinocyte stem cells to EGF is reduced because of low levels of EGFR (Fortunel et al. 2003) and high levels of LRIG, a negative regulator of EGFR signaling (Jensen and Watt 2006). TGF-alpha (TGFA), another ligand of EGFR, may also stimulate proliferation of keratinocyte stem cells (reviewed in Fuchs et al. 1990).
In interfollicular epidermis, keratinocyte stem cells are found in the basal layer, where they account for about 10% of cells (Potten and Morris 1988). Protein markers of keratinocyte stem cells are summarized in the table below, titled "Table of markers of keratinocyte stem cells in interfollicular epidermis" (in the table, "No" means that the marker is not listed for the specified cell type while "N/A" means that the specified cell type is not annoted in the cited external marker database). CSPG4 is the only marker undetectable in other basal cells of the human epidermis, while others are detectable, but a gradient of marker expression exists that is thought to be consistent with the gradient of stemness (Niemann and Watt 2002).
Although keratinocyte stem cells of interfollicular epidermis can divide extensively to repair damaged epidermis, they predominantly do not actively divide in steady state epidermis. Lrig1 null mice exhibit epidermal hyperproliferation (Suzuki et al. 2002). LRIG1 expressing cells in the basal layer, considered to represent keratinocyte stem cells, are mainly negative for the proliferation marker MKI67 (Jensen and Watt 2006). LRIG1 knockdown stimulates renewal of keratinocyte stem cells without inhibiting terminal differentiation (Jensen and Watt 2006). The inhibitory effect of LRIG1 on proliferation of keratinocyte stem cells can partially be explained by reduced activation of MYC transcription factor when EGFR signaling is attenuated (Jensen and Watt 2006).
Table of markers of keratinocyte stem cells in interfollicular epidermis. Please note that the so-called keratinocyte progenitor cells in Cell Marker database or just keratinocytes in CellMarker database and PanlgaoDB correspond to keratinocyte stem cells in Reactome.Marker (protein/RNA)Literature ReferenceCellMarker database – RNA/Protein (Hu et al. 2022)PanglaoDB – RNA (Franzén et al. 2019)ABCG2 (protein)Ma et al. 2015
Chang et al. 2016YesNoAQP3 (protein)Sugiyama et al. 2001
Ma et al. 2002
Sougrat et al. 2002No YesCSPG4 (protein, RNA)Legg et al. 2003
Jensen and Watt 2006NoNoCOL17A1 (protein, RNA)Wang et al.,2020
Negri et al., 2023NoNoDLL1 (protein)Lowell et al. 2000
Jensen and Watt 2006
Negri et al., 2023 NoNoITGA6 (protein)Li, Simmons, and Kaur 1998
Negri et al., 2023YesNoITGB1 (protein)Zhou et al. 2004
Legg et al. 2003
Fu, Sun, and Sun 2001
Negri et al., 2023YesNoITGB4 (protein)Jensen and Watt 2006 Raymond et al. 2007NoNoKRT19 (protein)Fradette et al. 1998
Fu, Sun, and Sun 2001
Wang et al.,2020Yes NoLGALS7 (protein)Magnaldo et al. 1995
Umayahara et al. 2020NoYesLRIG1 (protein, RNA)Jensen and Watt 2006NoNoNUMB (protein)Iannolo et al. 2016NoNoTP63 (protein)Reis Filho et al. 2002
Zhou et al. 2004
Negri et al., 2023NoNoYAP1 (protein)Zhang et al. 2011
Schlegelmilch et al. 2011
Beverdam et al. 2013YesNo
Basal cells of epidermis expressing ABCG2 have a higher proliferative capacity than TA cells, which places ABCG2 positive cells closer to keratinocyte stem cells (Ma et al. 2015). Ma et al. 2015 defines ABCG2 positive basal cells as holoclones, with the capacity to produce 120 to 140 cell generations, while meroclones are able to produce 20 to 40, and paraclones are able to produce 5 to10 cell generations. The proliferative capacity of paraclones matches the defined proliferative capacity of TA cells. Abcg2 null mice have delayed wound closure and reduced number of TP63 positive cells in the basal layer of the epidermis (Chang et al. 2016). AQP3 (Aquaporin 3) is detected in plasma membranes of all epidermal layers of human and mouse, including basal layer keratinocyte stem cells, except stratum corneum, and is thought to contribute to water permeability of human epidermis. AQP3 levels in human epidermis may be upregulated under conditions of osmotic stress (Sugiyama et al. 2001, Ma et al. 2002, Sougrat et al. 2002). LGALS7 gene encodes Galectin 7, also known as Gal 7, member of the S lectin family of soluble, unglycosylated lectins. LGALS7 mRNA is specifically expressed in keratinocytes, at all stages of differentiation, and is moderately repressed by retinoic acid (Magnaldo et al. 1995). By proteomic and immunohistochemical analyses, LGALS7 is expressed in all epidermal layers, including the area corresponding to the basal cell layer (Umayahara et al. 2020). Studies of human and mouse epidermis have shown that nuclear YAP1, a component of Hippo signaling, is expressed in basal keratinocyte stem cells of both interfollicular and follicular epidermis. YAP1 may regulate proliferation of keratinocyte stem cells in response to cell crowding. In higher layers of epidermis, YAP1 is expressed in the cytoplasm, excluded from the nucleus (Zhang et al. 2011, Schlegelmilch et al. 2011, Beverdam et al. 2013).
TFRC (CD71) (Li, Simmons, and Kaur 1998), DSG3 (Wan et al. 2003), DSP (Wan et al. 2003), and KRT14 (Jensen and Watt 2006) are expressed at low levels in keratinocyte stem cells of interfollicular epidermis and are not used as markers. GJA1 (Matic et al. 1997; Matic et al. 2002), and KRT10 (Jensen and Watt 2006) are not expressed in keratinocyte stem cells of interfollicular epidermis as they are suprabasal keratinocyte markers.
CSPG4 and LRIG1 were identified as RNA markers of keratinocyte stem cells of interfollicular epidermis by single cell microarray expression profiling as transcripts whose levels were consistently at least 7-fold higher than in the TA cells (Jensen and Watt 2006) and also in single RNA sequencing studies (Negri et al. 2023). Twelve other genes whose levels were consistently at least 7-fold higher in stem cells than in the TA cells by microarray expression profiling, but which have not been associated with interfollicular epidermal stem cells in other studies, are: ASXL1, FAM120B, FRMD4A, GNL1, KIF2A, MAP4, MUL1, OSER1, PHKA2, RNASE4, RNF169, and ZSCAN26 (ZNF187) (Jensen and Watt 2006).
References, PMID: 9857055, 21376238, 30951143, 9203348, 35817501, 37832539, 9520465, 11798957, 3077942, 12358808, 10801437, 15016782, 16877544, 17699601, 12067728, 14573520, 2269655, 23190885, 12953062, 21262812, 11851883, 36300619, 11978538, 25994834, 12953061
Followed by: step 2

2. Transit-amplifying cell of basal layer differentiates into keratinocyte of spinosum layer in interfollicular epidermis
Inputs: keratinocyte of basal layer of epidermis
Outputs: keratinocyte of spinosum layer of epidermis
Activated by: Ca2+ [extracellular region] | EGF [extracellular region]
Keratinocytes of the basal layer of skin epidermis are also known as transit amplifying (TA) cells due to their ability to undergo several (3-5) cell divisions before committing to terminal differentiation (Jones and Watt 1993). Division of transit amplifying cells is stimulated by EGF. As transit amplifying cells do not express the negative regulator of EGFR signaling LRIG1, they are much more responsive to EGF mediated mitogenic stimulation than the keratinocyte stem cell of the interfollicular epidermis (Jensen and Watt 2006).
TA cells of the basal layer of interfollicular epidermis differentiate into keratinocytes of the spinosum layer. The movement toward the outer epidermal surface of committed TA cells into the spinous layer requires reorganization of cell matrix and cell-cell junctions (reviewed in Zijl et al. 2022). High levels of TGF-beta ligands and retinoids inhibit expression of KRT1 and KRT10, markers of keratinocytes of the spinosum layer. High levels of Ca2+ do not induce KRT1 and KRT10 expression, but a narrow range of raising Ca2+ concentrations can induce KRT1 and KRT10 expression in mouse epidermal cells (Dlugosz and Yuspa 1993; reviewed in Fuchs 1990)
Protein markers of transit amplifying cells of the basal layer are summarized in the "Table of markers of transit amplifying cells in interfollicular epidermis". Some of the markers, in particular AQP3 and LGLAS7, are described in more detail in the section "Keratinocyte stem cell differentiates into transit amplifying cell in the basal layer of interfollicular epidermis".
Table of markers of transit amplifying cells in interfollicular epidermis. Please note that keratinocytes in CellMarker database and PanglaoDB correspond to transit amplifying cells in Reactome.Marker (protein/RNA)Literature ReferenceCellMarker database – RNA/Protein (Hu et al. 2022)PanglaoDB – RNA (Franzén et al. 2019)AQP3 (protein)Sugiyama et al. 2001
Ma et al. 2002
Sougrat et al. 2002NoYesITGA6 (protein)Tani et al. 2000
Webb et al. 2004YesNoKRT5 (protein)Bernerd, Magnaldo, and Darmon 1992
Ishida Yamamoto et al. 1991
Guenou et al. 2009
Sanz Gómez, Freije, and Gandarillas 2020
Langbein et al. 2016YesYesKRT14 (protein)Ishida Yamamoto et al. 1991
Guenou et al. 2009
Porter et al. 2000
Sanz Gómez, Freije, and Gandarillas 2020
Langbein et al. 2016YesYesKRT15 (protein)Porter et al. 2000NoYesKRT78 (protein)Langbein et al. 2016NoNoLGALS7 (protein)Magnaldo et al. 1995
Umayahara et al. 2020NoYesTFRC (protein)Tani et al. 2000
Webb et al. 2004YesNo
References, PMID: 11092530, 26340985, 30951143, 1375620, 11005869, 16877544, 19932355, 35817501, 7678013, 2269655, 15606498, 31123997, 36300619, 1721080
Followed by: step 3

3. Keratinocyte of spinosum layer differentiates into keratinocyte of granulosum layer in interfollicular epidermis
Inputs: keratinocyte of spinosum layer of epidermis
Outputs: keratinocyte of granulosum layer of epidermis
Activated by: Ca2+ [extracellular region]
Negative regulators: atRA [extracellular region] | O2 [extracellular region]
Spinous keratinocytes form 4-8 layers of cells in the stratum spinosum (spinous layer) of the interfollicular epidermis (reviewed in Fuchs 1990). While spinous layer keratinocytes are considered to be postmitotic (reviewed in Fuchs 1990), they can still be positive for some of the proliferation markers seen in transit amplifying cells, such as MKI67 and histone H3 phosphorylated on serine residue S11. Currently, generic markers of cell proliferation are not annotated in Reactome. The percentage of spinous layer keratinocytes positive for mitotic markers decreases with age and differs between different skin areas (e.g. plantar skin vs. trunk skin) (Nöske et al. 2016). Spinous layer keratinocytes, similar to basal cells of the epidermis, are connected through desmosomes, Ca2+-activated cell cell junctions.
Keratinocytes of the spinosum layer differentiate into keratinocytes of the granulosum layer. Increased Ca2+ concentrations in the upper layer of epidermis induce transcription of granular cell markers, such as LORICRIN (Dlugosz and Yuspa 1993; Hohl et al. 1991) and FLG (filaggrin) (Dlugosz and Yuspa 1993) in a protein kinase C (PKC)-dependent manner. While Ca2+ also stimulates expression of KRT1 and KRT10, activation of PKC leads to rapid inhibition of KRT1 and KRT10 transcription and reduction of KRT1 mRNA stability. Activation of PKC inhibits EGF signaling. PKC-mediated inhibition of KRT1 and KRT10 transcription requires de novo mRNA and protein synthesis. Candidate PKC isoforms that stimulate differentiation of spinous keratinocytes into granular keratinocytes are four PKCs known to be expressed in cultured keratinocytes: PRKCA, PRKCD, PRKCZ, and PRKCH (Dlugosz and Yuspa 1993).
Besides Ca2+, another factor that stimulates differentiation of spinous into granular keratinocytes is hypoxia. Hypoxia leads to HIF1A and EPAS1 (HIF2A)-mediated stimulation of FLG transcription in a Ca2+ independent and cell confluency-independent manner. Hypoxia also stimulates expression of SPINK5, an inhibitor of epidermal serine proteases that regulates conversion of profilaggrin into monomeric filaggrin. Three putative hypoxia response elements (HREs) are found in the promoter region of the human FLG gene, two of which are functional. One of the two functional HREs is evolutionarily conserved. Direct binding of HIF1A/EPAS1 to these HREs has not been demonstrated. Simultaneous HIF1A and EPAS1 deficiency inhibits terminal differentiation of keratinocytes as well as formation of stratum granulosum and cornified envelope but does not affect MKI67 expression in basal layer keratinocytes or KRT10 expression in stratum spinosum (Wong et al. 2015). ARNT (Aryl hydrocarbon receptor nuclear translocator involved in ceramide synthesis) also positively regulates FLG expression without affecting expression of MKI67 in the basal layer or expression of KRT1 and KRT10 in the spinous layer of epidermis (Wong et al. 2015).
Retinoic acid (RA) inhibits transcription of LORICRIN and FLG in granular cells, even in the presence of high Ca2+ (Hohl et al. 1991; Magnaldo et al. 1992) but has little effect on IVL (involucrin) expression (Magnaldo et al. 1992). Critical cell density is also required for accumulation of LORICRIN mRNA (Hohl et al. 1991).
Inhibition of JNK signaling promotes differentiation of keratinocytes and induces the expression of known suprabasal adhesion proteins such as DSC1, DSC3, DSG1, and LY6D (Gazel et al. 2002). LY6D is specifically expressed in keratinocytes from the stratum spinosum at the RNA level, validated by FISH (Cheng et al. 2018) and by in situ sequencing (Ganier et al. 2024).
Markers of keratinocytes of the spinous layer are summarized in the "Table of markers of spinous keratinocytes in interfollicular epidermis". Some of the markers, in particular AQP3 and LGLAS7, are described in more detail in the section "Keratinocyte stem cell differentiates into transit amplifying cell in the basal layer of interfollicular epidermis".
FABP5, epidermal fatty acid binding protein also known as E-FABP, is a terminal differentiation marker expressed in upper layers of stratum spinosum and in stratum granulosum (Le et al. 1998). FABP5 is a lipid carrier, prevalently expressed in postmitotic keratinocytes of stratum spinosum and barely detectable in transit amplifying cells and basal cells; FABP5 may positively regulate KRT10 expression through NFKB and JNK signaling (Dallaglio et al. 2013).
Together with KRT10, KRT1 aggregates into thin bundles called tonofilaments (reviewed in Fuchs et al. 1990). IL4 and IL13 suppress expression of KRT1 and KRT10 in keratinocytes of stratum spinosum in atopic dermatitis (Totsuka et al. 2017).
KRT24 is expressed in upper layers of stratum spinosum and required for Ca2+ induced terminal differentiation of keratinocytes (Min et al. 2017). KRT24 is also expressed in upper layers of stratum spinosum in bioengineered skin (Klar et al. 2018).
Table of markers of spinous keratinocytes in interfollicular epidermis. Please note that keratinocytes in CellMarker database and PanglaoDB correspond to spinous keratinocytes in Reactome.Marker (protein/RNA)Literature ReferenceCellMarker database – RNA/Protein (Hu et al. 2022)PanglaoDB – RNA (Franzén et al. 2019)AQP3 (protein)Sugiyama et al. 2001
Ma et al. 2002
Sougrat et al. 2002NoYesFAPB5 (protein)Le et al. 1998
Dallaglio et al. 2013NoNoKRT1 (protein)reviewed in Fuchs et al. 1990
Totsuka et al. 2017NoYesKRT10 (protein)Totsuka et al. 2017NoYesKRT24 (protein)Min et al. 2017
Klar et al. 2018NoNoLGALS7 (protein)Magnaldo et al. 1995
Umayahara et al. 2020NoYesLY6D (RNA)Gazel et al. 2003
Cheng et al. 2018
Ganier et al. 2024NoNo
Where:
  atRA = all-trans-retinoic acid
References, PMID: 26828486, 2007780, 30951143, 36300619, 24999590, 30355494, 1378029, 7678013, 14675197, 37832539
Followed by: step 4

4. Keratinocyte of granulosum layer differentiates into corneocyte of corneum layer in interfollicular epidermis
Inputs: keratinocyte of granulosum layer of epidermis
Outputs: corneocyte
Activated by: Ca2+ [extracellular region]
During differentiation of stratum granulosum keratinocytes into corneocytes, lytic enzymes are activated by the influx of Ca2+ and all metabolic activity ceases. Corneocytes, in the form of flattened squames, represent cellular skeletons filled with keratin filaments and sealed together by lipids. Corneocytes form an impermeable and insoluble barrier that protects against the invasion of microorganisms and loss of bodily fluids (reviewed by Fuchs 1990).
Markers of granular keratinocytes are summarized in the "Table of granular keratinocytes in interfollicular epidermis". Some of the markers, in particular AQP3, LGLAS7, and FABP5, are described in more detail in the sections "Keratinocyte stem cell differentiates into transit amplifying cell in the basal layer of interfollicular epidermis" and "Keratinocyte of spinosum layer differentiates into keratinocyte of granulosum layer in interfollicular epidermis".
CALML5 (Calmodulin-like protein 5, also known as Calmodulin-like skin protein or CLSP) is expressed in keratinocytes of stratum granulosum and lower layers of stratum corneum and is a marker of late keratinocyte differentiation (Mehul et al. 2001). CALML5 is proteolytically degraded in upper layers of normal but not psoriatic stratum corneum, which is prevented by Ca2+ (Mehul et al. 2006). CALML5 is implicated in regulation of function of Ca2+-dependent proteins involved in skin barrier formation (Donovan et al. 2015). By RNA sequencing, CALML5 is the most enriched gene in differentiating outer epidermis. CALML5 gene transcription is upregulated by ZNF750 transcription factor and CALML5 mRNA is stabilized by noncoding RNA TINCR; CALML5 knockdown interferes with terminal differentiation of keratinocytes, formation of keratohyalin granules, and the skin barrier function. SFN is a binding partner of CALML5 (Sun et al. 2015).
Table of markers of granular keratinocytes in interfollicular epidermis. Please note that keratinocytes in CellMarker database and PanglaoDB correspond to granular keratinocytes in Reactome.Marker (protein/RNA)Literature ReferenceCellMarker database – RNA/Protein (Hu et al. 2022)PanglaoDB – RNA (Franzén et al. 2019)AQP3 (protein)Sugiyama et al. 2001
Ma et al. 2002
Sougrat et al. 2002NoYesCALML5 (protein)Mehul et al. 2001
Mehul et al. 2006
Donovan et al. 2015
Sun et al. 2015NoYesDMKN (protein)Matsui et al. 2004
Higashi et al. 2012
Leclerc et al. 2014NoYesFAPB5 (protein)Let et al. 1998NoFLG (protein)Smoller et al. 1990
Steven et al. 1990
Juhlin et al. 1992
Girbal Neuhauser et al. 1997
Yoneda et al. 2012
Sakabe et al. 2013
Wong et al. 2015
reviewed in McLean 2016
reviewed in Ishida Yamamoto et al. 2018NoYesGJB3 (protein)Butterweck et al. 1994
Di et al. 2001NoYesHOPX (protein)Obarzanek Fojt et al. 2011NoNoIVL (protein)Bernard et al. 1985
Smoller et al. 1990
van Duijnhoven et al. 1992
Ishida Yamamoto et al. 1996
Crish et al. 2002
Chen et al. 2013NoYes>KLK5 (protein)Ishida Yamamoto et al. 2005
Sakabe et al. 2013
Miyai et al. 2014NoNoKLK7 (protein)Ishida Yamamoto et al. 2005
Miyai et al. 2014NoNoKPRP (protein)Lee et al. 2005
Suga et al. 2019
Jeriha et al. 2020NoYesKRT1 (protein)reviewed in Fuchs 1990
Totsuka et al. 2017NoYesKRT10 (protein)Yoneda et al. 2012
Totsuka et al. 2017NoYesKRTDAP (protein)Matsui et al. 2004
Tsuchida et al. 2004NoNoLGALS7 (protein)Magnaldo et al. 1995
Umayahara et al. 2020NoYesLORICRIN (protein, RNA)Steven et al. 1990
Juhlin et al. 1992
Magnaldo et al. 1992
Ishida Yamamoto et al. 1996
reviewed in Ishida Yamamoto et al. 1998
Yoneda et al. 2012
reviewed in Ishida Yamamoto et al. 2018NoNoPRSS3 (protein)Nakanishi et al. 2010
Miyai et al. 2014NoNoSBSN (protein)Matsui et al. 2004
Bazzi et al. 2007
Aoshima et al. 2019NoYesSPINK5, also known as LEKTI (protein)Bitoun et al. 2003
Ishida Yamamoto et al. 2005
Galliano et al. 2005
reviewed in Ishida Yamamoto et al. 2018NoNoSPRR2A (protein)Hohl et al. 1995
Sark et al. 1998
Cabral et al. 2003YesNo
DMKN (dermokine)-endcoding gene is part of the keratinocyte related locus on human chromosome 19q13.1 that also includes SBSN and KRTDAP genes. Coordinated transcription of these genes is detectable in stratum spinosum, but proteins are the most prominent in the granular layer keratinocytes, from which they are secreted. DMKN has several splicing isoforms, of which alpha, beta, and gamma are known to be expressed in the epidermis (Matsui et al. 2004). DMKN beta splicing isoform was shown to inhibit activating phosphorylation of MAPK1/MAPK3, which depends on the interaction of DMKN with GRP78 (Higashi et al. 2012). The pups of mice deficient in Dmkn beta have smaller keratohyalin granules and their cornified envelopes are more sensitive to mechanical stress (Leclerc et al. 2014).
In human skin biopsies, FLG (filaggrin) is expressed in all keratinocytes above the stratum spinosum (Smoller et al. 1990), including keratinocytes of the granular layer of epidermis (Juhlin et al. 1992). In newborn mouse skin, FLG is first detected in large, irregular shaped keratohyalin granules in the keratinocytes of stratum granulosum, and then distributed throughout the cytoplasm of the corneocytes of the innermost layer of stratum corneum (Steven et al. 1990). Anti-(pro)filaggrin autoantibodies derived from patients with rheumatoid arthritis produce granular staining of stratum granulosum (Girbal Neuhauser et al. 1997). FLG is detectable in the cytosol and nucleus of stratum granulosum cells formed by cultured human keratinocytes. As FLG undergoes proteolytic cleavage upon terminal differentiation of granular keratinocytes, FLG cleavage products are detectable (Yoneda et al. 2012). Profilaggrin is expressed in the stratum granulosum of human epidermis by immunochemistry (Sakabe et al. 2013). Hypoxia leads to HIF1A- and EPAS1 (HIF2A)-mediated stimulation of FLG transcription in a Ca2+-independent and cell confluency-independent manner, and stimulates expression of SPINK5, an inhibitor of epidermal serine proteases that regulates conversion of profilaggrin into monomeric filaggrin. Three putative hypoxia response elements (HREs) are found in the promoter region of the human FLG gene, of which two HREs are functional. One of the two functional HREs is evolutionarily conserved. Direct binding of HIF1A/EPAS1 to these HREs has not been demonstrated. Simultaneous HIF1A and EPAS1 deficiency inhibits terminal differentiation of keratinocytes and formation of stratum granulosum and cornified envelope. ARNT Aryl hydrocarbon receptor nuclear translocator involved in ceramide synthesis also positively regulates FLG expression (Wong et al. 2015). Profilaggrin, a protein of >400 kDa that is the major protein constituent of keratohyalin granules in keratinocytes of stratum granulosum, consists of 10 to 12 near identical repeats of FLG monomers connected by short cleavable linkers. When granular keratinocytes commit to differentiation into corneocytes, profilaggrin is cleaved and 37 kDa FLG monomers are release. FLG monomers bind to and condense keratin cytoskeleton, facilitating cellular compression. In the stratum corneum, FLG monomers are further broken down to form natural moisturizing factor - NMF - a pool of hygroscopic amino acids and derivatives. Loss-of-function mutations in the FLG gene, present in ~10% of human population, are the cause of ichthyosis vulgaris, dry flaky skin phenotype. Ichthyosis vulgaris is mild in heterozygous carriers, and the phenotype severity also depends on environmental and lifestyle factors, being more pronounced in cold, dry climates, and ameliorated by the use of skin moisturizers. A naturally occurring Flg mutation in mice results in the "flaky tail" phenotype. Loss-of-function FLG mutations as well as subtle size variations in the FLG gene predispose carriers to atopic conditions such as eczema and allergy, by compromising the skin barrier and allowing allergens to cross the skin epidermis, triggering Th-2 allergic immunity (reviewed in McLean 2016). Profilaggrin, synthesized in granular keratinocytes, is proteolyzed into FLG monomers in cornified keratinocytes, concurrent with disappearance of nucleus and cell organelles and FLG mediated aggregation of keratin filaments into a tight matrix (reviewed in Ishida Yamamoto et al. 2018).
GJB3 (Gap junction beta 3 protein, also known as Connexin 31 or CX31), is expressed in stratum granulosum of mouse epidermis (Butterweck et al. 1994). In normal human epidermis, GJB3 is predominantly expressed in stratum granulosum, with a punctate staining at the plasma membrane, consistent with its involvement in formation of gap junctions. Mutations in GJB3 gene are associated with erythrokeratoderma variabilis (Di et al. 2001).
HOPX is an atypical homeodomain protein unable to bind to DNA, expressed in keratinocytes of stratum granulosum of human epidermis, and induced during Ca2+-mediated differentiation of cultured primary human keratinocytes. Overexpression of HOPX leads to upregulation of FLG and LORICRIN, while HOPX knockdown interferes with Ca2+-mediated induction of FLG and LORICRIN expression. Flg and Loricrin mRNA levels are downregulated in the epidermis of Hopx knockout mice (Obarzanek Fojt et al. 2011).
IVL is detected in stratum granulosum in normal epidermis and all layers except the basal layer in psoriatic epidermis (Bernard et al. 1985). In human skin biopsies, involucrin is expressed in all keratinocytes above the stratum spinosum (Smoller et al. 1990). Human IVL is expressed in keratinocytes of stratum granulosum, with expression increasing as the cells reach confluence (van Duijnhoven et al. 1992). In the keratinocytes of stratum granulosum, IVL is detected along the plasma membrane. In the corneocytes, involucrin labeling is reduced, but it is very intense in the psoriatic epidermis. Formation of the cornified envelope likely first involves the deposition of IVL, followed by incorporation of LORICRIN. In psoriatic epidermis, IVL deposition at the cornified envelope occurs precociously, without further maturation of the cornified envelope (Ishida Yamamoto et al. 1996). The distal regulatory region of the human IVL gene promoter, located at 2 2.5 kb upstream of the transcription start site, is needed to recapitulate the normal pattern of IVL expression in the epidermis of transgenic mice. The distal regulatory region contains two distinct, spatially separate regulatory elements that likely bind AP1 transcription factors (Crish et al. 2002). In the normal skin, IVL is detectable in the stratum granulosum and upper layers of stratum spinosum. IVL expression may be upregulated by IL13, IL17A, EDN1, TNF, IFNG, and MAPK1/MAPK3 and GSK3B signaling (Chen et al. 2013).
In normal epidermis, KLK5 (Kallikrein-5) and KLK7 (Kallikrein-7) are found in lamellar granules in stratum granulosum, localized separately from SPINK5, which is also found in lamellar granules (Ishida Yamamoto et al. 2005). KLK5 is expressed in stratum granulosum of human epidermis by immunochemistry. KLK5 co localizes with profilaggrin and is responsible for profilaggrin cleavage at the linker domain and release of FLG monomers (Sakabe et al. 2013). KLK5 and KLK7 co-localize with PRSS3 in the upper layers of stratum granulosum and can be activated by PRSS3 mediated proteolytic cleavage. KLK5 is thought to be the initiator of the kallikrein proteolytic cascade that leads to activation of kallikrein-related peptidases - KLKs - and degradation of corneodesmosomes, leading to desquamation - shedding of the outermost layer of corneocytes (Miyai et al. 2014).
Expression of KPRP gene, encoding human keratinocyte proline rich protein, is induced by Ca2+ in cultured normal human epidermal keratinocytes. KPRP is predominantly expressed in upper layers of stratum granulosum. In psoriatic epidermis, KPRP levels are increased compared to normal epidermis (Lee et al. 2005). KPRP is expressed in upper layers of stratum granulosum of human epidermis and is significantly decreased in atopic dermatitis compared to normal skin. KPRP co localizes with LORICRIN and is mainly detected in the cytoskeleton fraction of human keratinocytes (Suga et al. 2019). In an in vitro model of Ca2+ induced differentiation of human keratinocytes, KPRP is a marker of stratum granulosum, consistent with its in vivo expression pattern (Jeriha et al. 2020).
While keratinocytes in stratum granulosum stop transcribing keratin genes, keratin proteins, including KRT1, are still detectable (Totsuka et al. 2017, reviewed in Fuchs 1990).
KRT10 protein is detectable in stratum granulosum keratinocytes (Totsuka et al. 2017). In stratum granulosum formed by cultured human keratinocytes, KRT10 protein is detectable in the cytosol and nucleus, and co-localizes with the N-terminal cleavage product of profilaggrin (Yoneda et al. 2012).
KRTDAP gene, encoding keratinocyte differentiation-associated protein (also known as KDAP), is part of the keratinocyte related locus on human chromosome 19q13.1 that also includes SBSN and DKMN genes. Coordinated transcription of these genes is detectable in stratum spinosum, but proteins are the most prominent in the granular layer keratinocytes, from which they are secreted (Matsui et al. 2004). In normal human skin, KRTDAP protein is found exclusively in lamellar granules of keratinocytes in stratum granulosum and in the intercellular space in stratum corneum. In psoriatic skin, KRTDAP is expressed more widely and detected in all suprabasal keratinocytes (Tsuchida et al. 2004).
In newborn mouse skin, LORICRIN is first detected in small, round, keratohyalin granules in keratinocytes of stratum granulosum, and then at the periphery of corneocytes throughout the stratum corneum (Steven et al. 1990). LORICRIN is expressed in keratinocytes of granular layer of human epidermis. In skin disorders characterized by incomplete differentiation, e.g. psoriasis, LORICRIN is not detected but FLG is still expressed (Juhlin et al. 1992). LORICRIN mRNA and protein are present in stratum granulosum and both transcript and protein are diminished upon treatment of human epidermis culture with retinoic acid (Magnaldo et al. 1992). LORICRIN is distributed diffusely in keratinocytes of stratum granulosum, occasionally in granular aggregates in the cytoplasm and nucleus, and concentrated on the desmosomal attachment plaques where it co-localizes with desmoglein. LORICRIN is diminished in psoriatic epidermis (Ishida Yamamoto et al. 1996). LORICRIN, diffusely distributed in granular keratinocytes, is associated with the cornified envelope in corneocytes, a tough structure beneath the corneocyte plasma membrane. Mutations in LORICRIN gene are implicated in two hereditary skin disorders, Vohwinkel's syndrome and progressive symmetric erythrokeratoderma (reviewed in Ishida Yamamoto et al. 1998). LORICRIN is detectable in the cytosol and nucleus of cultured human keratinocytes in stratum granulosum, where it co-localizes with the N-terminal cleavage product of FLG (Yoneda et al. 2012). As granular keratinocytes differentiate into corneocytes, cornified envelope is formed by covalent crosslinking through transglutamination of various proteins, including LORICRIN, which is one of the main constituents of the cornified envelope (reviewed in Ishida Yamamoto et al. 2018).
PRSS3, also known as mesotrypsin, is expressed only in the granular layer of epidermis. In cultured keratinocytes, PRSS3 mRNA is expressed at the confluent stage and is strongly upregulated after air exposure (Nakanishi et al. 2010). PRSS3 is expressed in the upper granular layer of epidermis, where KLKs and SPINK5 are also found. PRSS3 is able to proteolytically activate KLK5 and KLK7, and hydrolyze SPINK5 fragments bound to KLKs, thus contributing to the desquamation process. PRSS3 expression level in epidermis decreases after the age of 60 (Miyai et al. 2014).
SBSN gene, encoding Suprabasin, is part of the keratinocyte related locus on human chromosome 19q13.1 that also includes KRTDAP and DKMN genes. Coordinated transcription of these genes is detectable in stratum spinosum, but proteins are the most prominent in the granular layer keratinocytes, from which they are secreted (Matsui et al. 2004). The cluster of Sbsn, Krtdap, and Dkmn genes is conserved on mouse chromosome 7, and these genes are coordinately expressed during epidermal differentiation (Bazzi et al. 2007). SBSN deficient human skin three dimensional model has compact stratum corneum, immature stratum granulosum, and increased keratinocyte apoptosis (Aoshima et al. 2019).
SPINK5, also known as serine protease inhibitor LEKTI, is strongly expressed in keratinocytes of stratum granulosum and uppermost layers of keratinocytes of stratum spinosum. Two isoforms of SPINK5, of 145 kDa and 125 kDa, are detectable in keratinocytes. Both isoforms are glycosylated ad processed by a FURIN-like enzyme in the post-endoplasmic reticulum compartment, yielding fragments of 42 kDa, 65 kDa, and 68 kDa. SPINK5 genetic defects lead to Netherthon syndrome, a severe autosomal recessive ichtyosis (Bitoun et al. 2003). In normal epidermis, SPINK5 is found in lamellar granules, membrane-bound organelles of stratum granulosum and uppermost layers of stratum spinosum, that fuse with the plasma membrane and secrete their contents into the extracellular space. SPINK5 localizes separately from KLK5 and KLK7, which are also found in lamellar granules, and is likely secreted before KLK5 and KLK7 (Ishida Yamamoto et al. 2005). SPINK5 is expressed in keratinocytes of stratum granulosum of both human and mouse epidermis (Galliano et al. 2005). SPINK5 cleavage fragments function as inhibitors of KLK5 and KLK7 proteases, preventing premature degradation of corneodesmosomes by KLK5/KLK7, and thus maintaining integrity and cohesion of the stratum corneum (reviewed in Ishida Yamamoto et al. 2018).
SPRR2A gene is part of a gene cluster of 1.5 Mb on human chromosomal band 1q21 that includes several other small proline-rich protein genes, as well as LORICRIN and IVL genes, which have all likely evolved from a common ancestor. By immunohistochemistry, SPRR2A protein is expressed at moderate levels in stratum granulosum of interfollicular epidermis, and by in situ RNA hybridization SPRR2A mRNA is restricted to the uppermost spinous and granular epidermis layers. Retinoic acid inhibit accumulation of SPRR2A mRNA and protein in keratinocytes. SPRR2A may be a precursor protein of the cornified envelope (Hohl et al. 1995). SPRR2A expression is strongly induced by binding of the epithelium-specific transcription factor ELF3, also known as ESE-1, upregulated during Ca2+-induced terminal differentiation of keratinocytes, to the Ets site in the SPRR2A gene promoter (Sark et al. 1998). POU2F3 transcription factor isoform Skn-1a cooperates with the transcription factor ELF3 in the induction of SPRR2A gene expression during terminal differentiation of keratinocytes in the epidermis (Cabral et al. 2003).
Markers of the stratum corneum keratinocytes (corneocytes) are summarized in the "Table of markers of corneocytes in interfollicular epidermis". Some of the markers, in particular LGLAS7, are described in more detail in the section "Keratinocyte stem cell differentiates into transit amplifying cell in the basal layer of interfollicular epidermis".
Table of markers of corneocytes in interfollicular epidermis. Please note that keratinocytes in CellMarker database and PanglaoDB correspond to corneocytes in Reactome.Marker (protein/RNA)Literature ReferenceCellMarker database – RNA/Protein (Hu et al. 2022)PanglaoDB – RNA (Franzén et al. 2019)CALML5 (protein)Mehul et al. 2001
Mehul et al. 2006NoYesCASP14Fischer et al. 2004
Alibardi et al. 2004NoNoFLGSimon et al. 1996
Girbal Neuhauser et al. 1997
Pendaries et al. 2014NoYesKLK5Caubet et al. 2004
de Veer et al. 2017NoNoKLK7Caubet et al. 2004
de Veer et al. 2017NoNoLGALS7Magnaldo et al. 1995
Umayahara et al. 2020NoYes
CALML5 is expressed in keratinocytes of lower layers of the stratum corneum. CALML5 is proteolytically degraded in upper layers of normal but not psoriatic stratum corneum, which is prevented by Ca2+ (Mehul et al. 2006).
CASP14 is highly expressed in differentiated epidermal keratinocytes and is the predominant caspase in the stratum corneum where it is normally present exclusively in its processed form. Both pro-caspase-14 and CASP14 subunits produced by cleavage are present in incompletely matured stratum corneum in psoriasis and seborrheic dermatitis (Fischer et al. 2004). CASP14 is first detectable in the nuclei and keratohyalin granules of stratum granulosum keratinocytes, and it is present in the cornified envelope, cytosol, and nucleus of corneocytes (Alibardi et al. 2004).
FLG partially co-localizes with the cornified envelope in corneocytes (Simon et al. 1996). Anti-(pro)filaggrin autoantibodies derived from patients with rheumatoid arthritis produce diffuse staining of stratum corneum (Girbal-Neuhauser et al. 1997). FLG is expressed in corneocytes and needed for the maintenance of the corneocyte intracellular matrix.
KLK5 (Caubet et al. 2004). KLK5 is expressed in stratum corneum and is able to directly cleave all three components of corneodesmosomes, CDSN, DSC1, and DSG1, and to proteolytically activate KLK7; de Veer et al. 2017: KLK5 can be isolated from the plantar stratum corneum, and contributes to desquamation).
KLK7 is expressed in the stratum corneum and can directly cleave CDSN and DSC1 components of corneodesmosomes, but not DSG1 (Caubet et al. 2004). KLK7 can be isolated from the plantar stratum corneum and is the main protease involved in desquamation (de Veer et al. 2017).
LGALS7 is expressed in all epidermal layers, especially highly in the stratum corneum (Umayahara et al. 2020).
For molecular details of cornified envelope formation during differentiation of stratum granulosum keratinocytes into corneocytes, please refer to Reactome pathway "Formation of the cornified envelope", a subpathway of the Reactome "Keratinization" pathway (Blumenberg, M. 2016. “Keratinization.” Reactome - a Curated Knowledgebase of Biological Pathways 58 (September). https://doi.org/10.3180/r hsa 6805567.1).
References, PMID: 15140226, 9733767, 30951143, 15556625, 24999590, 30905808, 22277945, 11850802, 8609373, 15675955, 15234001, 2088443, 22735594, 28524044, 31399284, 1503502, 15557211, 24940654, 27697464, 15140227, 15780751, 16297201, 19924134, 1691494, 9085257, 12624109, 29704884, 27667308, 7769256, 3890921, 12915442, 2269655, 32978827, 1362830, 9471983, 36300619, 24390132, 8694761, 17330888, 23283814, 9690138, 1378029, 21256618, 23629652, 24794495

Members (1): EGF

These steps make up the pathway: Differentiation of Keratinocytes in Interfollicular Epidermis in Mammalian Skin
Reactome R-HSA-9725554; GO: keratinocyte development (GO:0003334)

Part of: Developmental Cell Lineages of the Integumentary System

The interfollicular epidermis is the skin surface layer in between the adnexa (hair follicles, sweat glands, and sebaceous glands). Going from the dermal epidermal junction, the interfollicular epidermis strata include the basal layer (stratum basale), spinous layer (stratum spinosum), granular layer (stratum granulosum), and the cornified layer (stratum corneum). The basal layer consists of keratinocyte stem cells and transit amplifying cells. The spinous, granular, and cornified layers consist of spinous keratinocytes, granular keratinocytes, and corneocytes, respectively. Interfollicular epidermis has a high cell turnover rate. Keratinocyte stem cells self renew throughout adulthood and give rise to transit amplifying cells. Transit amplifying cells undergo several cell cycles before committing to differentiation, first into spinous layer keratinocytes, then into granular layer keratinocytes, and finally into corneocytes. Corneocytes lose their nuclei and cytoplasmic organelles, forming flattened squames that provide a physical barrier against the invasion of pathogens and loss of bodily fluids. For a detailed review, please refer to Zijl et al. 2022, and for the single cell transcriptomic and spatial transcriptomic studies that provide a higher resolution view of human interfollicular epidermis, please refer to Cheng et al. 2018, Wang et al. 2020, Aragona et al. 2020, Haensel et al. 2020, Negri et al. 2023, and Ganier et al. 2024).
The cell lineage path of keratinocytes in interfollicular epidermis is depicted through four cell differentiation steps involving five distinct cellular states: keratinocyte stem cells of epidermal basal layer, transit amplifying cells, spinous keratinocytes, granular keratinocytes, and corneocytes. Each differentiation step is regulated by a distinct combination of regulatory molecules present in the microenvironment of differentiating cells.
References, PMID: 32187560, 30355494, 32728211, 38165934, 35817501, 37832539, 32843640